Pathway: molybdopterin biosynthesis
Organism: Sulfurimonas denitrificans (strain ATCC 33889 / DSM 1251) (Thiomicrospira denitrificans (strain ATCC 33889 / DSM 1251))

Class: Cofactor biosynthesis

Member: GTP 3',8-cyclase, gene moaA (Suden_1915), UniProt Q30P92, EC 4.1.99.22
  GTP + AH2 + S-adenosyl-L-methionine = (8S)-3',8-cyclo-7,8-dihydroguanosine 5'-triphosphate + 5'-deoxyadenosine + L-methionine + A + H(+) [RHEA:49576]
  Cofactors: [4Fe-4S] cluster
  Function: Catalyzes the cyclization of GTP to (8S)-3',8-cyclo-7,8-dihydroguanosine 5'-triphosphate.
  Evidence for the pathway: by sequence model
Member: Cyclic pyranopterin monophosphate synthase, gene moaC (Suden_2020), UniProt Q30NY7, EC 4.6.1.17
  (8S)-3',8-cyclo-7,8-dihydroguanosine 5'-triphosphate = cyclic pyranopterin phosphate + diphosphate [RHEA:49580]
  Function: Catalyzes the conversion of (8S)-3',8-cyclo-7,8-dihydroguanosine 5'-triphosphate to cyclic pyranopterin monophosphate (cPMP).
  Evidence for the pathway: by sequence model
